Pathway figure: Proton transfer pathways and the catalytic reaction cycle for O2 reduction
Paper: Mapping protein dynamics in catalytic intermediates of the redox-driven proton pump cytochrome c oxidase. Laura S. Busenlehner, et al. Proc Natl Acad Sci U S A. 2006 Oct 17;103(42):15398-15403. PMC1622835, F1

Caption: Proton transfer pathways and the catalytic reaction cycle for O2 reduction. (A) The D and K pathways are indicated with black and blue solid lines, respectively, where CuA (green), heme a (yellow), CuB (light green), heme a3 (cyan), Mg2+ (magenta), and H2O (red spheres) are shown. D pathway protons are directed to the catalytic site for O2 reduction (dashed black line) or to be pumped (dashed red line). (B) The oxidized catalytic site (O) is reduced with two electrons and two protons from the K pathway to form (R). Dioxygen binds to heme a3 (A), then the O-O bond is broken forming the peroxy intermediate (Pm). Transfer of an electron and a D pathway proton results in formation of the ferryl intermediate (F). An additional electron is transferred, along with net proton uptake through the D pathway, which re-forms O. Proton pumping (HP+) via the D pathway occurs from Pm→F, F→O (), and possibly from O→R (, ). Tyr-288 is represented by YOH.
